Reaction catalysed:
- scopoletin + 2-oxoglutarate + O2 = fraxetin + succinate + CO2
Rhea reactions: scopoletin + 2-oxoglutarate + O2 = fraxetin + succinate + CO2 (RHEA:57848)
Cofactors recorded on its proteins: L-ascorbate (1), Fe(2+) (1)
Pathways recorded on its proteins:
- Phenylpropanoid metabolism (1)

Swiss-Prot proteins (1 in 1 organisms):
- Arabidopsis thaliana (Mouse-ear cress): S8H (Q9LE86)

This is EC 1.14.11.60, scopoletin 8-hydroxylase.
Class: Oxidoreductases (EC 1.-.-.-) > Acting on paired donors, with incorporation or reduction of molecular oxygen. The oxygen incorporated need not be derived from O2 (EC 1.14.-.-) > With 2-oxoglutarate as one donor, and incorporation of one atom each of oxygen into both donors (EC 1.14.11.-)
Comments:
- Requires iron(II) and ascorbate.
- A protein involved in biosynthesis of iron(III)-chelating coumarins in higher plants.
